MetaCyc pathway: L-cysteine biosynthesis VI (from L-methionine)

6 reactions in ModelSEED biochemistry, ordered through shared intermediates.

1. rxn00126 | ATP:L-methionine S-adenosyltransferase | H2O + ATP + L-Methionine => Phosphate + PPi + S-Adenosyl-L-methionine | EC 2.5.1.6
2. rxn00143 | S-Adenosyl-L-homocysteine homocysteinylribohydrolase | H2O + S-Adenosyl-homocysteine <=> Adenine + S-Ribosylhomocysteine | EC 3.2.2.9; dG'0 -0.1 +/- 0.7 kcal/mol (eQuilibrator)
3. rxn05958 | S-ribosylhomocysteine lyase | S-Ribosylhomocysteine => Homocysteine + 4-5-dihydroxy-2-3-pentanedione | EC 4.4.1.21; dG'0 -3.5 +/- 0.7 kcal/mol (eQuilibrator)
4. rxn15167 | L-serine hydro-lyase (adding homocysteine; L-cystathionine-forming) | L-Serine + Homocysteine <=> H2O + L-Cystathionine | EC 4.2.1.22; dG'0 -6.2 +/- 0.7 kcal/mol (eQuilibrator)
5. rxn15395 | O-Succinyl-L-homoserine succinate-lyase (adding cysteine) | L-Cysteine + O-Succinyl-L-homoserine => Succinate + H+ + L-Cystathionine | EC 2.5.1.48, 4.2.99.9
6. rxn24326 | RXN-7605.c | S-Adenosyl-L-methionine + Demethylated-methyl-acceptors <=> S-Adenosyl-homocysteine + Methylated-methyl-acceptors | EC 2.1.1.-

Classes: L-cysteine Biosynthesis; Proteinogenic Amino Acid Biosynthesis; Amino Acid Biosynthesis

Contains: S-adenosyl-L-methionine biosynthesis